MNXR163440: reaction in the MetaNetX namespace

Reaction: 4'-O-Desmethylpapaveroxine (MNXM814661) = Narcotoline hemiacetal (MNXM814662)
Mass and charge balanced.
Compounds:
- 4'-O-Desmethylpapaveroxine (MNXM814661; chebi:176921), C21H23NO7, charge 0, SMILES COC1=C(OC)C(C=O)=C([C@H](O)[C@H]2C3=C(C=C4OCOC4=C3O)CCN2C)C=C1
- Narcotoline hemiacetal (MNXM814662; chebi:176935), C21H23NO7, charge 0, SMILES COC1=C(OC)C2=C(C=C1)[C@@H]([C@H]1C3=C(C=C4OCOC4=C3O)CCN1C)OC2O

The same reaction in each source database:
- KEGG R11695: 4'-O-Desmethylpapaveroxine <=> Narcotoline hemiacetal
